Possible Mus musculus genes, matched automatically to the figure's text: pc, Apc, lla, tm, Ps, Par1

Caption: The Protein C (PC) pathway and the protective effects of activated protein C (APC) after ischemic injury. There are four major PC pathways. 1. PC activation. PC, bound to its receptor, endothelial protein C receptor (EPCR), is activated by thrombomodulin (TM)-bound thrombin (IIa) complex on the endothelial cell surface. 2. Antithrombotic activity. APC employs its anticoagulant activities by proteolytic inactivation of factor Va (FVa) and factor VIIIa (FVIIIa) aided by the cofactor Protein S (PS). 3. Cytoprotective signaling. APC associated with EPCR cleaves protease-activated receptor-1 (PAR-1) in caveolae initiating cytoprotective signaling including altered gene expression, and anti-inflammatory, anti-apoptotic and barrier protective activities. Other receptors (not shown) may also contribute to cytoprotective signaling. 4. APC is inhibited by serine protease inhibitors (Serpins). APC is transported across the blood-brain barrier (BBB) into brain where it has many protective and regenerative effects. APC treatment after ischemic stroke limits brain injuries by protecting the BBB and neurons and reducing inflammatory responses. Furthermore, APC promotes neovascularization and neurogenesis, and it improves neural stem cell (NSC) proliferation, integration and neurogenic activity, aiding functional recovery.
Paper: Can adjunctive therapies augment the efficacy of endovascular thrombolysis? A potential role for activated protein C. Arun Paul Amar, et al. Neuropharmacology. ;134(Pt B):293-301. PMC5857404, F1
Pathway figure: The Protein C (PC) pathway and the protective effects of activated protein C (APC) after ischemic injury
